Relations of Homo sapiens MIR618 in Comparative Toxicogenomics Database, through Pathway Commons

MIR618 is affected by 17beta-estradiol [PMID 22950660]; benzo[a]pyrene [PMID 27901495]; progesterone [PMID 22950660]; rifampicin [PMID 24552687].